TVP18 (SGD:S000004675)
Organism: Saccharomyces cerevisiae S288C
Type: Gene Ontology causal activity model

Annotated activities:
- TVP18 has no recorded molecular function [GO_REF:0000015]
- TVP18 acts in vesicle-mediated transport [PMID 17178117]
Other statements:
- TVP18 (located in Golgi membrane) [PMID 16107716]